RCSC-MONOMER (cpd29555) in ModelSEED biochemistry

Formed in:
- EG12385-MONOMER + MONOMER0-4194 <=> MONOMER0-4189 + RCSC-MONOMER (rxn28766)
Consumed in:
- ATP + RCSC-MONOMER <=> ADP + PHOSPHO-RCSC (rxn28140)